Candidate Homo sapiens genes, from OCR of the figure and alias matching: EGF, EGFR, KRAS, GPX4
Candidate Mus musculus genes, from OCR of the figure and alias matching: Egf, Egfr, Kras, Gpx4

Caption: Cetuximab inhibited the Nrf2/HO-1 pathway via p38 MAPK activation and then regulated the sensitivity to RSL3 in KRAS mutant CRC cells.
Paper: Cetuximab promotes RSL3-induced ferroptosis by suppressing the Nrf2/HO-1 signalling pathway in KRAS mutant colorectal cancer. Jiawen Yang, et al. Cell Death Dis. 2021 Nov;12(11):1079. PMC8590697, F7
Pathway figure: Graphical abstract of the mechanism by which cetuximab enhances RSL3-induced ferroptosis by inhibiting the Nrf2/HO-1 axis through the activation of p38 MAPK
